Organism: Streptococcus pneumoniae serotype 2 (strain D39 / NCTC 7466)

Sub-pathway: (S)-tetrahydrodipicolinate from L-aspartate
Step 3 of 4: 4-hydroxy-tetrahydrodipicolinate synthase, gene dapA (SPD_0901), UniProt Q04KR9, EC 4.3.3.7
  L-aspartate 4-semialdehyde + pyruvate = (2S,4S)-4-hydroxy-2,3,4,5-tetrahydrodipicolinate + H2O + H(+) [RHEA:34171]
  Location: Cytoplasm
  Evidence for the pathway: by sequence model
Step 4 of 4: 4-hydroxy-tetrahydrodipicolinate reductase, gene dapB (SPD_1387), UniProt Q04JJ1, EC 1.17.1.8
  (S)-2,3,4,5-tetrahydrodipicolinate + NAD(+) + H2O = (2S,4S)-4-hydroxy-2,3,4,5-tetrahydrodipicolinate + NADH + H(+) [RHEA:35323]
  (S)-2,3,4,5-tetrahydrodipicolinate + NADP(+) + H2O = (2S,4S)-4-hydroxy-2,3,4,5-tetrahydrodipicolinate + NADPH + H(+) [RHEA:35331]
  Location: Cytoplasm
  Evidence for the pathway: by sequence model

Sub-pathway: LL-2,6-diaminopimelate from (S)-tetrahydrodipicolinate (acetylase route)
Step 1 of 3: 2,3,4,5-tetrahydropyridine-2,6-dicarboxylate N-acetyltransferase, gene dapH (SPD_1923), UniProt Q04I77, EC 2.3.1.89
  (S)-2,3,4,5-tetrahydrodipicolinate + acetyl-CoA + H2O = L-2-acetamido-6-oxoheptanedioate + CoA [RHEA:13085]
  Evidence for the pathway: by sequence model
Step 3 of 3: N-acetyldiaminopimelate deacetylase, gene SPD_1922, UniProt Q04I78, EC 3.5.1.47
  N-acetyl-(2S,6S)-2,6-diaminopimelate + H2O = (2S,6S)-2,6-diaminopimelate + acetate [RHEA:20405]
  Evidence for the pathway: by sequence model

Pathway: L-lysine biosynthesis via DAP pathway (amino-acid biosynthesis) in Streptococcus pneumoniae serotype 2 (strain D39 / NCTC 7466).
